Reaction: all-trans-zeaxanthin (MNXM1364630) = beta-cryptoxanthin (MNXM729605)
Not balanced or not checked.
Compounds:
- all-trans-zeaxanthin (MNXM1364630; chebi:27547), C40H56O2, charge 0, SMILES CC1=C(/C=C/C(C)=C/C=C/C(C)=C/C=C/C=C(C)/C=C/C=C(C)/C=C/C2=C(C)C[C@@H](O)CC2(C)C)C(C)(C)C[C@H](O)C1
- beta-cryptoxanthin (MNXM729605; chebi:10362), C40H56O, charge 0, SMILES CC1=C(/C=C/C(C)=C/C=C/C(C)=C/C=C/C=C(C)/C=C/C=C(C)/C=C/C2=C(C)C[C@@H](O)CC2(C)C)C(C)(C)CCC1

The same reaction in each source database:
- ModelSEED: beta-Cryptoxanthin = Zeaxanthin

Names: beta-cryptoxanthin,NADH:oxygen 3'-oxidoreductase; BETA-OHASE 1 (BETA-HYDROXYLASE 1); CrtZ; R07559; beta-carotene hydroxylase; beta-carotene,NADH:oxygen 3-oxidoreductase; beta-cryptoxanthin 3'-hydroxylase; BETA-OHASE 1 (BETA-HYDROXYLASE 1); beta-carotene hydroxylase; R_R07559_c
EC numbers: 1.14.13.-; 1.14.13.129 (Transferred entry: 1.14.15.24)
Source identifiers: ModelSEED rxn07390, ModelSEED rxn31340
MetaNetX MNXR135592
